EC 2.3.1.132: glucarolactone O-hydroxycinnamoyltransferase (BRENDA)
Reaction: Sinapoyl-CoA + glucarolactone = CoA + O-sinapoylglucarolactone
Class: Transferases > Acyltransferases > Transferring groups other than aminoacyl groups
Synonyms: hydroxycinnamic acid transferase
MetaCyc pathways: hydroxycinnamate sugar acid ester biosynthesis

Protein in Secale cereale: rye, var. Kustro [Strack 1987]
Natural substrates and products in Secale cereale: sinapoyl-CoA + glucarolactone -> CoA + O-sinapoylglucarolactone (best substrate) [Strack 1987]
Substrates and products in Secale cereale: caffeoyl-CoA + glucarolactone -> CoA + O-caffeoylglucarolactone (poor substrate) [Strack 1987]; feruloyl-CoA + glucarolactone -> CoA + O-feruloylglucarolactone (condensation at 37% the rate of the reaction with sinapoyl-CoA) [Strack 1987]; no activity with 1-hydroxycinnamoyl glucose esters, gluconolactone, galactonate, glucuronate, ascorbate, malate, m-tartrate [Strack 1987]; p-coumaroyl-CoA + glucarolactone -> CoA + O-p-coumaroylglucarolactone (condensation at 54% the rate of the reaction with sinapoyl-CoA) [Strack 1987]
Activators (+) in Secale cereale: DTT (activates) [Strack 1987]
KM in Secale cereale: 0.029 mM for sinapoyl-CoA [Strack 1987]; 10 mM for glucarolactone [Strack 1987]
Specific activity in Secale cereale: 0.022 µmol/min/mg [Strack 1987]
Source tissue in Secale cereale: primary leaf [Strack 1987]
pH optimum in Secale cereale: 7.8 (50 mM potassium phosphate buffer) [Strack 1987]
pH range in Secale cereale: 7.4-8.2 (about 80% of maximal activity at pH 7.4 and pH 8.2) [Strack 1987]
Thermal stability in Secale cereale: 80 °C (denaturation after 5 min) [Strack 1987]
Storage in Secale cereale: -20°C, at least 6 months [Strack 1987]
Purification in Secale cereale: partial [Strack 1987]

References:
[Strack 1987] Strack, D.; Keller, H.; Weissenböck, G. Enzymatic synthesis of hydroxycinnamic acid esters of sugar acids and hydroaromatic acids by protein preparations from rye (Secale cereale) primary leaves (1987), J. Plant Physiol., 131, 61-73.